Reaction: 6 H2O + U(pU)6 <-> 6 UMP + Uridine (SABIO-RK)

Lactobacillus acidophilus: phosphodiesterase I (EC 3.1.4.1).
  H2O + U(pU)6 => UMP + Uridine; rate law Michaelis-Menten; pH 7.9, 37 °C; Vmax 7.944e-05 mol s^-1 g^-1, Km(U(pU)6) 0.00022 M, concentration(U(pU)6) 0 to 0.001 M